# yshE

Organism: Bacillus subtilis 168
Source: DBTBS 4.1

Genes
Genes Synonyms Direction Genome position Function COG ID
yshE
- 2920517..2920921 COG3766S

Operon evidence: Genome analysis
Reference: Wipat A, et al. (1996)

Promoters

No Data

Terminator

Terminator sequence Absolute position Position from stop codon Free energy [kcal/mol] Downstream of
AAAAAGAAAGATTTACCTTTCTTTTTCTTTTTTTTG
     >>>>>      <<<<<
2920399..2920414
103..118
-4.2
yshE
